Kinetic measurements of one enzymatic reaction
Homo sapiens: alcohol dehydrogenase (EC 1.1.1.1), ADH1B (P00325). Source: Purification and steady-state kinetic characterization of human liver beta 3 beta 3 alcohol dehydrogenase (PMID 2819035).
  forward direction; tissue liver
Macaca mulatta: alcohol dehydrogenase (EC 1.1.1.1), ADH1A (P28469). Source: Alpha-isoenzyme of alcohol dehydrogenase from monkey liver. Cloning, expression, mechanism, coenzyme, and substrate specificity (PMID 1618764).
  forward direction; tissue liver; rate law Random Bi Bi; recombinant; pH 7.3, 30 °C; concentration(NAD+) 0.002 M, concentration(3-Methylbutanol) 0.0001 to 0.001 M, kcat 2.1 s^-1, Km(3-Methylbutanol) 0.0001 M
Saccharomyces cerevisiae: alcohol dehydrogenase (NADP+) (EC 1.1.1.2). Source: Purification and characterization of a novel NADP-dependent branched-chain alcohol dehydrogenase from Saccharomyces cerevisiae (PMID 9327572).
  reverse direction; rate law Substrate inhibition; pH 6.7, 30 °C; Km(3-Methylbutanal) 0.00189 M, Ki(3-Methylbutanal) 0.253 M, kcat/Km(3-Methylbutanal) 4.9e+04 M^-1 s^-1, kcat 91.8 s^-1, concentration(NADH) 0.00015 M
  reverse direction; pH 6.7, 30 °C; Km(NADH) 0.0017 M

Reaction: NAD+ + 3-Methylbutanol <-> NADH + H+ + 3-Methylbutanal (SABIO-RK)